Organism: Homo sapiens

Receptors in cell-cell communication lists:
FCER1A (High affinity immunoglobulin epsilon receptor subunit alpha): listed by ConnectomeDB2025; PMID 10917520

Ligand: IGHE
Protein name: Immunoglobulin heavy constant epsilon